RECON1: D-arg and D-orn metabolism
Organism: Homo sapiens
2 reactions and 1 gene.

1. D-arginine oxidase, perixosomal (DARGOp), EC 1.4.3.3
   D-Arginine + H2O + O2 → 2-Oxoarginine + Hydrogen peroxide + Ammonium  (peroxisome/glyoxysome)
   Genes: DAO

2. D-ornithine oxidase, perixosomal (DORNOp), EC 1.4.3.3
   H2O + O2 + D-Ornithine → 5-Amino-2-oxopentanoate + Hydrogen peroxide + Ammonium  (peroxisome/glyoxysome)
   Genes: DAO